MNXR151332: reaction in the MetaNetX namespace

Reaction: dehydroabietate (MNXM1108389) + an oxidized flavin (MNXM729100) + H2O (WATER) = a reduced flavin (MNXM728238) + dehydroabietadienal (MNXM734770) + O2 (MNXM735438)
Not balanced or not checked.
Compounds:
- dehydroabietate (MNXM1108389; chebi:58621), C20H27O2, charge -1, SMILES CC(C)C1=CC=C2C(=C1)CC[C@H]1[C@](C)(C(=O)[O-])CCC[C@]21C
- an oxidized flavin (MNXM729100; chebi:60531), C12H8N4O2*, charge -1, SMILES [*]N1C2=CC(C)=C(C)C=C2N=C2C(=O)[N-]C(=O)N=C21
- H2O (WATER; mnx:WATER), H2O, charge 0, SMILES [H]O[H]
- a reduced flavin (MNXM728238; chebi:62787), C12H11N4O2*, charge 0, SMILES [*]N1C2=CC(C)=C(C)C=C2NC2=C1NC(=O)NC2=O
- dehydroabietadienal (MNXM734770; metacycM:CPD-8724), C20H28O, charge 0, SMILES CC(C)C1=CC=C2C(=C1)CCC1[C@](C)(C=O)CCC[C@]21C
- O2 (MNXM735438; chebi:15379), O2, charge 0, SMILES O=O

The same reaction in each source database:
- MetaCyc RXN-8534: dehydroabietadienal + a reduced [NADPH-hemoprotein reductase] + dioxygen => dehydroabietate + an oxidized [NADPH-hemoprotein reductase] + H2O + H+
